4-hexyloxyaniline
Mesocricetus auratus, Comparative Toxicogenomics Database, MeSH C072825

Interactions in context:
- NAT2 protein results in increased acetylation of 4-hexyloxyaniline (PMID 15627487)
